synaptojanin-2-binding protein
KEGG ortholog K20057
Symbol: SYNJ2BP, OMP25

Functional classification
* KEGG Orthology (KO) > Brite Hierarchies > Protein families: genetic information processing > Membrane trafficking
* Membrane trafficking > Endocytosis > Clathrin-mediated endocytosis > LDLR adaptor proteins

Genes in model organisms
* Homo sapiens (human): SYNJ2BP-COX16, SYNJ2BP
* Mus musculus (house mouse): S2bpcox16, Synj2bp
* Rattus norvegicus (rat): Synj2bp
* Danio rerio (zebrafish): synj2bp

References
* Weins A et al. Differentiation- and stress-dependent nuclear cytoplasmic redistribution of myopodin, a novel actin-bundling protein. J Cell Biol 155:393-404 (2001) doi:10.1083/jcb.200012039
